TRA2B (Homo sapiens): relations recorded in Comparative Toxicogenomics Database
Pathway Commons computed the links between genes from records about chemicals. Many just mean that two genes share a chemical or a treatment in the cited papers.

TRA2B changes the state of SCARB1 [PMID 17673517].
TRA2B has its expression controlled by ELAVL1; FGF2 [PMID 37664457]; NOG [PMID 27188386].
TRA2B has its state changed by OGA.
TRA2B is affected by 17alpha-ethynylestradiol [PMID 17673517]; 2,2',4,4'-Tetrabromodiphenyl ether [PMID 31675489]; 2,4,6-tribromophenol [PMID 31675489]; 2,4-dibromophenyl 2,4,6-tribromophenyl ether [PMID 31675489]; 3,3',5,5'-tetrabromobisphenol A [PMID 31675489]; 4,4'-sulfonyldiphenol [PMID 31601247, 34186270]; Arsenic [PMID 25304211]; Arsenic Trioxide [PMID 22521957]; Bisphenol B [PMID 34186270]; Copper [PMID 24690739]; FR900359 [PMID 37730182]; N(alpha)-methyl-L-tryptophan [PMID 31054353]; Silver [PMID 26014281]; Zinc deficiency [PMID 18593933]; acetylsalicylic acid [PMID 15928584]; acrolein [PMID 32699268]; acrylamide [PMID 28959563, 32763439]; aflatoxin B1 [PMID 27153756, 30157460]; all-trans-retinoic acid [PMID 21934132]; alpha-pinene [PMID 32699268]; aristolochic acid A [PMID 33212167]; benzo[a]pyrene [PMID 22316170]; bis(2-chloroethyl) sulfide [PMID 25102026]; bisphenol A [PMID 29275510, 31675489]; bisphenol F [PMID 34186270].
TRA2B is affected by caffeine [PMID 35688186]; chloropicrin [PMID 26352163]; cisplatin [PMID 27392435]; clozapine [PMID 34122009]; copper(II) sulfate [PMID 19549813]; coumarin [PMID 35688186]; coumestrol [PMID 19167446]; cyclosporin A [PMID 20106945, 25562108]; decabromodiphenyl ether [PMID 31675489]; dicrotophos [PMID 28302478]; disodium selenite [PMID 18175754]; disulfiram [PMID 24690739]; diuron [PMID 35967413]; dorsomorphin [PMID 27188386]; enzyme inhibitor [PMID 23301498]; formaldehyde [PMID 27664576]; fulvestrant [PMID 31601247]; ketoconazole [PMID 36621641]; leflunomide [PMID 28988120]; methyl methanesulfonate [PMID 23649840]; methylmercury chloride [PMID 28001369]; naphthoquinone [PMID 23811387]; ozone [PMID 32699268]; perfluorooctanoic acid [PMID 26879310]; phenylmercury acetate [PMID 26272509, 27188386].
TRA2B is affected by ribonucleotide; sodium arsenite [PMID 24865968]; sunitinib [PMID 31533062]; valproic acid [PMID 27188386]; volatile organic compound [PMID 32699268].
TRA2B is in a complex with ELAVL1.